JUN (part 1 of 2)
Organism: Homo sapiens
Identifier: P05412
Protein name: Transcription factor Jun

Regulation collected from pathway and interaction resources:
- MAPK8 (Mitogen-activated protein kinase 8) activates JUN [ACSN, BEL-Large-Corpus, BioGRID, CA1, CancerCellMap, Cui2007, DIP, ELM, HINT, HPRD, HPRD-phos, InnateDB, IntAct, KEGG, KEGG-MEDICUS, Lit-BM-17, Macrophage, NCI-PID, NetworKIN, PhosphoNetworks, PhosphoPoint, PhosphoSite, REACH, RLIMS-P, Reactome, SIGNOR, SPIKE, SignaLink3, Sparser, Wang, dbPTM, iPTMnet, phosphoELM; PMID 11274345, 16393692, 19436832, 20028971, 20506250, 10585392, 10908726, 10987838, 12185592, 12407442, 12832416, 14517282, 14701799, 15289320, 15677475, 19270716, 20514406, 22110360, 1608942, 10064600, 8586671, 18003900, 8137421, 8157646, 10101227, 10393177, 10398438, 10419510, 10464310, 10747973, 10962563, 11108663, 11278395, 11479302, 11532856, 11907583, 12052834, 12149229, 12228228, 12963725, 13130464, 14557262, 14572659, 14612408, 14633987, 15143066, 15299005, 15590691, 15749833, 15894542, 15958389, 16007099, 16142216, 16157600, 16166642, 16291755, 16434970, 16533805, 16549498, 16740711, 16824735, 16983342, 17189706, 17363973, 17875713, 18922473, 18957422, 19527717, 19910486, 20133937, 20732415, 22095282, 22327296, 22904686, 23816567, 25098452, 28753655, 7527398, 8001819, 8621542, 8654373, 8846788, 9207092, 9575168, 9692890, 9774977, 9808624, 9990010, 12740383, 18212344, 18452278, 18669648, 18707149, 19413330, 19664995, 20058876, 20068231, 8224842, 15302935, 11809792, 18617513, 11896587, 11948398, 11971971, 12531896, 15378002, 17570479, 12697749, 18429822, 11460167, 10385525, 10493750, 10617104, 10713700, 10882101, 11562357, 11801649, 12087092, 12881422, 14523011, 15068801, 15212693, 16076903, 17055484, 17143273, 18362184, 24113186, 29368981, 7600582, 7652575, 7737130, 7992057, 8525045, 8607977, 9184210, 9305638, 9315636, 9407028, 9487126, 9891069, 10617656, 10871633, 12871843, 1460037, 9169478, 9561845, 16713569, 18988627, 21071413, 23331499, 17804415, 18650425, 19690332]
- MAPK9 (Mitogen-activated protein kinase 9) activates JUN [ACSN, BEL-Large-Corpus, BioGRID, Cui2007, DIP, ELM, HINT, HPRD, InnateDB, KEGG-MEDICUS, LMPID, Lit-BM-17, NCI-PID, NetworKIN, PhosphoNetworks, PhosphoPoint, PhosphoSite, REACH, Reactome, SIGNOR, SPIKE, Sparser, Wang, iPTMnet, phosphoELM; PMID 11274345, 16393692, 19436832, 20028971, 20506250, 17637567, 8985011, 1922387, 8157646, 10490605, 11278395, 12788955, 15637069, 16533805, 16824735, 17189706, 17875713, 18940813, 19527717, 19910486, 28753655, 8001819, 8654373, 8945519, 9596579, 9405416, 11896587, 11948398, 15302935, 15378002, 17570479, 8137421, 9925641, 12093796, 17215518, 25561726, 26091349, 33822843, 34408980, 34737212, 10385525, 11562357, 11801649, 12040039, 12584171, 12881422, 14523011, 15212693, 16076903, 16884917, 17143273, 18362184, 19118012, 7600582, 7737130, 7992057, 8525045, 9305638, 9315636, 17145710]
- FOS (Protein c-Fos) activates JUN [BioGRID, CancerCellMap, Cui2007, DIP, HINT, HPRD, InnateDB, IntAct, Lit-BM-17, Macrophage, NetPath, SIGNOR, SPIKE, Wang; PMID 11053448, 15718494, 16008525, 17440114, 18848838, 22719067, 22940826, 34671206, 7816143, 10779323, 9732876, 18172215, 10488148, 11090181, 15319445, 15994313, 16714286, 16928824, 18619508, 18641343, 20102225, 20195357, 21199371, 21675959, 23602568, 24029232, 25132599, 26496610, 31182485, 33961781, 8380166, 8440710, 8617242, 8816797, 8816798, 9160889, 9510247, 9872330, 15867431, 16055710, 1631061, 16511568, 9346889, 18535250, 20511396, 20936779, 23661758, 31515488, 11431474, 20410304, 20498278, 25609649, 26186194, 8397339, 2516828]
- MAPK1 (Mitogen-activated protein kinase 1) activates JUN [CancerCellMap, Cui2007, DIP, HINT, KEGG, KEGG-MEDICUS, NCI-PID, NetPath, NetworKIN, PhosphoPoint, PhosphoSite, REACH, SIGNOR, Wang; PMID 14676207, 1922387, 10419510, 25609649, 29225075, 17570479, 11278277, 11313929, 11432833, 11739718, 12040039, 12531896, 12853483, 14617628, 1496019, 15378002, 16023596, 16819515, 17001009, 17920329, 18443042, 18572021, 18650425, 20086174, 22327296, 23720779, 25201974, 25557171, 26745678, 26755651, 33767435, 34703881, 7737130, 7744008, 8072547, 8137421, 8224842, 9022811, 9662434, 12881422, 22606284, 23616010]
- MAPK10 (Mitogen-activated protein kinase 10) activates JUN [ACSN, Cui2007, DIP, HINT, HPRD, InnateDB, IntAct, KEGG-MEDICUS, Lit-BM-17, NCI-PID, PhosphoPoint, REACH, Reactome, SIGNOR, SPIKE, Sparser, Wang, iPTMnet; PMID 11274345, 16393692, 19436832, 20028971, 20506250, 1922387, 22327296, 10101227, 16007099, 16824735, 19527717, 8654373, 9596579, 12167088, 21988832, 11562357, 14523011, 16076903, 17143273, 20395206, 21757544, 34408980]
- ATF2 (Cyclic AMP-dependent transcription factor ATF-2) activates JUN [BioGRID, CA1, Cui2007, HINT, HPRD, InnateDB, IntAct, Lit-BM-17, SPIKE, Wang; PMID 10207054, 15546613, 2320002, 10327051, 15510218, 1827203, 18641343, 20102225, 20195357, 25609649, 26496610, 33961781, 35271311, 16511568, 9445037, 20511396, 23661758, 31515488, 8027667, 1828107]
- CSNK2A1 (Casein kinase II subunit alpha) inhibits JUN [HINT, HPRD, HPRD-phos, Lit-BM-17, NCI-PID, PhosphoPoint, PhosphoSite, SIGNOR, Wang, iPTMnet, phosphoELM; PMID 12628923, 25609649, 9685505, 1516134, 19413330, 11075956, 11896587, 11948398, 11971971, 12531896, 15302935, 15378002, 1651323, 1846781, 8137421, 8464713, 8654373, 91332050]
- GSK3B (Glycogen synthase kinase-3 beta) inhibits (majority of sources) or activates JUN [DIP, HPRD, Lit-BM-17, NetworKIN, PhosphoPoint, PhosphoSite, REACH, RLIMS-P, SIGNOR, SignaLink3, Sparser, Wang, iPTMnet, phosphoELM; PMID 1846781, 17570479, 92065884, 17215518, 25241761, 1516134, 17482134, 24632621, 16023596, 20537194, 21278055, 21397588, 25979842, 30086763, 32054096, 23331499, 8384355]
- CSNK2A2 (Casein kinase II subunit alpha') acts on JUN [HINT, HPRD, PhosphoPoint, PhosphoSite, phosphoELM; PMID 25609649, 9685505, 11075956, 11896587, 11948398, 11971971, 12531896, 1516134, 15302935, 15378002, 8137421, 8464713, 8654373]
- VRK1 (Serine/threonine-protein kinase VRK1) activates JUN [HINT, HPRD, IntAct, PhosphoNetworks, PhosphoPoint, PhosphoSite, REACH, RLIMS-P, SIGNOR, Sparser, Wang, iPTMnet, phosphoELM; PMID 15378002, 25609649, 11896587, 11948398, 11971971, 12531896, 15302935, 8137421, 8654373, 21386980, 26412148, 29029460]
- ATF3 (Cyclic AMP-dependent transcription factor ATF-3) activates JUN [BioGRID, DIP, HINT, HPRD, IntAct, Lit-BM-17, SPIKE, Wang; PMID 14667575, 20304822, 1827203, 10327051, 20102225, 25609649, 26496610, 35271311, 8649793, 23661758, 8622660]
- CREBBP (Histone lysine acetyltransferase CREBBP) activates JUN [CA1, Cui2007, HINT, HPRD, InnateDB, Lit-BM-17, SPIKE, Wang; PMID 8545107, 10327051, 8028671, 9659924, 9786917, 16055710, 2138276, 17296604, 18443043, 16713569]
- EP300 (Histone acetyltransferase p300) acts on JUN [HINT, HPRD, HPRD-phos, InnateDB, Lit-BM-17, Wang, iPTMnet; PMID 10327051, 11689449, 12437352, 14630807, 21268080, 21937452, 24069158, 11980644, 12471036, 24636898]
- GSK3A (Glycogen synthase kinase-3 alpha) inhibits JUN [CA1, Cui2007, HPRD, PhosphoNetworks, PhosphoPoint, PhosphoSite, REACH, SIGNOR, Wang, iPTMnet, phosphoELM; PMID 1846781, 1516134, 1651323, 1956339, 91332050, 92065884, 24214991, 16023596]
- NFATC2 (Nuclear factor of activated T-cells, cytoplasmic 2) acts on JUN [ACSN, HINT, InnateDB, NetPath, Wang; PMID 11030334, 11402342, 15657420, 18078995, 18299389, 20557936, 9510247, 8397339]
- AR (Androgen receptor) activates JUN [CancerCellMap, DIP, HPRD, NetPath, SPIKE, Wang; PMID 11518798, 11577103, 9211894, 9591784, 8798722, 16713569, 17721441]
- FBXW7 (F-box/WD repeat-containing protein 7) inhibits JUN [BioGRID, HINT, HPRD, LMPID, Lit-BM-17, SIGNOR, SPIKE; PMID 28036276, 14739463, 16023596, 29225075, 30044990, 31843895, 18930588]
- ABL1 (Tyrosine-protein kinase ABL1) activates (majority of sources) or inhibits JUN [HPRD, HPRD-phos, InnateDB, PhosphoPoint, PhosphoSite, REACH, RLIMS-P, SIGNOR, SPIKE, Sparser, Wang, iPTMnet, phosphoELM; PMID 10637231, 18619508, 14757045, 15302935, 19818398, 20841568]
- COPS5 (COP9 signalosome complex subunit 5) activates JUN [HINT, HPRD, Lit-BM-17, SPIKE, Wang; PMID 10766246, 25609649, 8837781, 20093369, 18926707, 16713569]
- PLK3 (Serine/threonine-protein kinase PLK3) activates JUN [HPRD, InnateDB, PhosphoSite, SIGNOR, dbPTM, iPTMnet, phosphoELM; PMID 17804415, 18650425, 15302935, 18669648, 19413330, 19690332]
- SMAD3 (SMAD family member 3) activates JUN [BioGRID, HINT, HPRD, Lit-BM-17, NetPath, SPIKE, SignaLink3, Wang; PMID 10903323, 10220381, 11306568, 9732876, 21829441, 23331499]
- CREB5 (Cyclic AMP-responsive element-binding protein 5) activates JUN [HINT, HPRD, SIGNOR; PMID 25609649, 33961781, 35271311, 8440710, 8378084]
- MAPK3 (Mitogen-activated protein kinase 3) activates JUN [CancerCellMap, HPRD, KEGG-MEDICUS, NCI-PID, NetPath, PhosphoPoint, PhosphoSite, REACH, RLIMS-P, SIGNOR, Wang, iPTMnet; PMID 14676207, 1922387, 12169099, 12881422, 22606284]
- PRKDC (DNA-dependent protein kinase catalytic subunit) acts on JUN [HINT, HPRD, HPRD-phos, NetworKIN, PhosphoPoint, PhosphoSite, SIGNOR, iPTMnet, phosphoELM; PMID 25609649, 8464713, 1516134, 19413330, 17570479]
- UBE2I (SUMO-conjugating enzyme UBC9) inhibits JUN [BioGRID, HINT, HPRD, Lit-BM-17, SIGNOR, SPIKE; PMID 8733011, 10788439, 11877416, 16055711, 16713569]
- JDP2 (Jun dimerization protein 2) inhibits JUN [HINT, HPRD, InnateDB, SIGNOR, Wang; PMID 18671972, 25609649, 35271311, 9154808]
- NR3C1 (Glucocorticoid receptor) acts on JUN [HPRD, REACH, SPIKE, Wang; PMID 7823959, 8733011, 11514056, 16713569]
- RELA (Transcription factor p65) activates JUN [HPRD, SIGNOR, SPIKE, Wang; PMID 10488148, 9468519, 18174238, 16713569]
- CSK (Tyrosine-protein kinase CSK) acts on JUN [Lit-BM-17, REACH, RLIMS-P, Sparser, iPTMnet; PMID 16740711, 19818398, 23593342]
- DVL1 (Segment polarity protein dishevelled homolog DVL-1) activates JUN [SIGNOR, SignaLink3; PMID 18347071, 20006983, 23331499]
- ESR1 (Estrogen receptor) activates JUN [BioGRID, HPRD, SPIKE, Wang; PMID 11477071, 17317669, 16713569]
- MAPK14 (Mitogen-activated protein kinase 14) activates JUN [CA1, Cui2007, KEGG, KEGG-MEDICUS, NCI-PID, NetworKIN, PhosphoPoint, Sparser, Wang; PMID 12475989, 17570479, 25483191]
- MAPK15 (Mitogen-activated protein kinase 15) activates JUN [HPRD, PhosphoSite, REACH, RLIMS-P, SIGNOR, iPTMnet, phosphoELM; PMID 12169099, 20395206, 26035356]
- PIN1 (Peptidyl-prolyl cis-trans isomerase NIMA-interacting 1) activates JUN [CA1, Cui2007, ELM, HINT, HPRD, LMPID, SPIKE, Wang; PMID 11432833, 29225075, 16713569]
- PML (Protein PML) activates JUN [BioGRID, HINT, Wang; PMID 10620019, 9671405, 16916642]
- PRKD1 (Serine/threonine-protein kinase D1) acts on JUN [BioGRID, HINT, HPRD, PhosphoPoint, PhosphoSite, RLIMS-P, Sparser, iPTMnet, phosphoELM; PMID 11948398, 12628923, 20082306]
- CDK3 (Cyclin-dependent kinase 3) activates JUN [HPRD, PhosphoSite, REACH, RLIMS-P, SIGNOR, Sparser, iPTMnet, phosphoELM; PMID 19118012, 26755651]
- DDX21 (Nucleolar RNA helicase 2) activates JUN [HINT, HPRD, IntAct, SIGNOR, SPIKE; PMID 11823437, 25609649]
- HRAS (GTPase HRas) activates JUN [SIGNOR, Wang; PMID 12169099, 1749429]
- MAPKAPK5 (MAP kinase-activated protein kinase 5) activates JUN [HPRD, PhosphoPoint, REACH, SIGNOR, Sparser; PMID 9628874, 32690100]
- MEF2C (Myocyte-specific enhancer factor 2C) activates JUN [SignaLink3, Wang; PMID 23331499, 9384584]
- NELFB (Negative elongation factor B) inhibits JUN [HINT, HPRD, Wang; PMID 15530430, 25609649]
- PBK (Lymphokine-activated killer T-cell-originated protein kinase) activates JUN [PhosphoSite, REACH, RLIMS-P, SIGNOR, Sparser, iPTMnet; PMID 26745678, 32277233]
- PPP3CA (Protein phosphatase 3 catalytic subunit alpha) acts on JUN [DEPOD, HINT; PMID 17215518, 25609649]
- PPP3CB (Serine/threonine-protein phosphatase 2B catalytic subunit beta isoform) acts on JUN [DEPOD, Lit-BM-17; PMID 17215518, 17952113]
- RB1 (Retinoblastoma-associated protein) activates JUN [HINT, HPRD, Lit-BM-17, Wang; PMID 10026157, 9545246]
- RUNX2 (Runt-related transcription factor 2) activates JUN [HINT, HPRD, Lit-BM-17, Wang; PMID 11274169, 11641401]
- SMAD4 (SMAD family member 4) activates JUN [CancerCellMap, HPRD, NetPath, SPIKE, Wang; PMID 10220381, 9732876]
- SNRK (SNF-related serine/threonine-protein kinase) acts on JUN [HPRD, PhosphoPoint; PMID 10878360, 12087103]
- TAF1 (Transcription initiation factor TFIID subunit 1) acts on JUN [HPRD, PhosphoPoint, SPIKE; PMID 11316804, 16713569]
- AGER (Advanced glycation end product-specific receptor) acts on JUN [HPRD, PhosphoPoint; PMID 10421840]
- ATF1 (Cyclic AMP-dependent transcription factor ATF-1) activates JUN [HPRD, Wang; PMID 8570175]
- BLVRA (Biliverdin reductase A) activates JUN [SPIKE; PMID 15870194]
- COP1+CUL4A+DDB1+DET1+RBX1 complex inhibits JUN [SIGNOR; PMID 14739464]
- CUL1+RBX1+SKP1 complex inhibits JUN [SIGNOR; PMID 14739463]
- DUSP1 (Dual specificity protein phosphatase 1) inhibits JUN [SIGNOR; PMID 26734995]
- DYRK2 (Dual specificity tyrosine-phosphorylation-regulated kinase 2) inhibits JUN [SIGNOR, iPTMnet; PMID 22307329]
- IAPP (Islet amyloid polypeptide) activates JUN [REACH, Wang; PMID 12441106]
- IKBKE (Inhibitor of nuclear factor kappa-B kinase subunit epsilon) activates JUN [SIGNOR; PMID 22384232]
- MAFF (Transcription factor MafF) acts on JUN [NRF2ome; PMID 12490281]
- MAFG (Transcription factor MafG) inhibits JUN [NRF2ome; PMID 12490281]
- MAP2K4 (Dual specificity mitogen-activated protein kinase kinase 4) activates JUN [SIGNOR; PMID 10527909]
- MAPK11 (Mitogen-activated protein kinase 11) activates JUN [HPRD, KEGG-MEDICUS, PhosphoPoint, Wang; PMID 9235954]
- MOK (MAPK/MAK/MRK overlapping kinase) acts on JUN [HPRD, PhosphoPoint; PMID 10421840]
- MUC12 (Mucin-12) activates JUN [SIGNOR; PMID 32596961]
- MYC (Myc proto-oncogene protein) inhibits JUN [SPIKE; PMID 17093053]
- NFKB1 (Nuclear factor NF-kappa-B p105 subunit) activates JUN [InnateDB, Wang; PMID 7692236]
- NFKB1+RELA complex activates JUN [SIGNOR; PMID 18174238]
- NTRK3 (NT-3 growth factor receptor) acts on JUN [HPRD, PhosphoPoint; PMID 9973222]
- PAK2 (Serine/threonine-protein kinase PAK 2) activates JUN [PhosphoSite, RLIMS-P, SIGNOR, dbPTM, iPTMnet, phosphoELM; PMID 21177766]
- PPP3CC (Serine/threonine-protein phosphatase 2B catalytic subunit gamma isoform) acts on JUN [DEPOD; PMID 17215518]
- PRKN (E3 ubiquitin-protein ligase parkin) inhibits JUN [SPIKE, Wang; PMID 20418918]
- RNF7 (RING-box protein 2) inhibits JUN [SIGNOR; PMID 23136067]
- RPL10 (Large ribosomal subunit protein uL16) inhibits JUN [SIGNOR; PMID 12138090]
- SAE1+UBA2 complex inhibits JUN [SIGNOR; PMID 16055711]
- SMAD3+SMAD4 complex activates JUN [SIGNOR; PMID 9732876]
- TCL1A (T-cell leukemia/lymphoma protein 1A) inhibits JUN [InnateDB, SPIKE; PMID 19064921]
- VDR (Vitamin D3 receptor) inhibits JUN [HPRD, Wang; PMID 10330159]
- Signalling regulators without a cited paper, each activates JUN: ADM, ARHGDIB, B2M, BDNF, BTK, CCN1, CD247, CD3D, CD3E, CD3G, CD8A, CD8B, DNAJC15, ERN1, F2RL1, FGF1, FGF10, FGF11, FGF12, FGF13, FGF14, FGF16, FGF17, FGF18, FGF19, FGF2, FGF20, FGF21, FGF22, FGF23, FGF3, FGF4, FGF5, FGF6, FGF7, FGF8, FGF9, FGFR1, FGFR2, FGFR3, FGFR4, HLA-A, IL2, IL4, ILK, LEF1, LPAR1, LPAR2, LPAR3, MAP3K1, MAP3K3, MEF2A, MEF2B, MEF2D, MMP13, NKD1, PRDX3, SDC2, SELL, SENP1, SIAH1, SKAP1, TCF7, TCF7L1, TCF7L2, TMSB4X, TNF [Wang]; AKT1, AKT2 [KEGG-MEDICUS]; AKT3 [KEGG, KEGG-MEDICUS]; ELK1, TFAP2A [Cui2007, Wang]; EPHB2 [KEGG]; MAPK12, MAPK13 [KEGG-MEDICUS, Wang]
- Signalling regulators without a cited paper, each inhibits JUN: ASPH, CARD16, CAT, FCER1A, FCER1G, HOXA7, LYN, MS4A2, NOTCH1, PDCD4, PPARG, SYK, TMEM8B, YBX1, YY1 [Wang]; CEBPA [Cui2007, Wang]
- Signalling regulators without a cited paper, each acts on JUN: CDK1 [iPTMnet]
- JUN (Transcription factor Jun) induces transcription of JUN [ENCODE-proximal, ExTRI, FANTOM4, JASPAR, NTNU.Curated, PAZAR, RegNetwork, TRED, TRRUST, DoRothEA confidence A; PMID 10022869, 10366004, 10471787, 10535756, 10582624, 11281649, 12054430, 12414794, 12605669, 12799614, 12944913, 1321269, 1419903, 14517094, 14604893, 14638681, 15009188, 15068801, 1594601, 15994313, 16007074, 16187211, 16440308, 16511568, 16679312, 16732317, 17704768, 18094076, 1826351, 18314492, 18690718, 1902565, 19219074, 19437621, 19528235, 19671687, 21069729, 21153089, 21187389, 22180088, 22508041, 22637579, 23176534, 23293292, 24336657, 3142689, 7521696, 7715778, 7933141, 7937838, 7988742, 8479909, 8530413, 8617242, 8797597, 9047395, 9141200, 9252389, 9502786, 9716184, 9731701, 9746785, 9819389, 9878062, 1406636, 8355696]
- FOSB+JUN complex induces transcription of JUN [ExTRI, NTNU.Curated, TRRUST; PMID 10022869, 10037172, 10208431, 10366004, 11281649, 11736649, 12052888, 12209312, 12400010, 12903123, 12944913, 12972619, 1373300, 1419903, 14604893, 1594601, 16007074, 16679312, 16732317, 18094076, 1826351, 19437621, 19671687, 2169353, 22180088, 22658828, 23125217, 2548844, 3142689, 7631795, 7775415, 7894465, 7988742, 8065332, 8092982, 8114693, 8143767, 8453101, 8530413, 8597534, 8617996, 8797597, 8892460, 8947050, 9502786, 9687385, 9731701, 9743233, 9834073]
- FOSB+JUNB complex induces transcription of JUN [ExTRI, NTNU.Curated, TRRUST; PMID 10022869, 10037172, 10208431, 10366004, 11281649, 11736649, 12052888, 12209312, 12400010, 12903123, 12944913, 12972619, 1373300, 1419903, 14604893, 1594601, 16007074, 16679312, 16732317, 18094076, 1826351, 19437621, 19671687, 2169353, 22180088, 22658828, 23125217, 2548844, 3142689, 7631795, 7775415, 7894465, 7988742, 8065332, 8092982, 8114693, 8143767, 8453101, 8530413, 8597534, 8617996, 8797597, 8892460, 8947050, 9502786, 9687385, 9731701, 9743233, 9834073]
- FOSB+JUND complex induces transcription of JUN [ExTRI, NTNU.Curated, TRRUST; PMID 10022869, 10037172, 10208431, 10366004, 11281649, 11736649, 12052888, 12209312, 12400010, 12903123, 12944913, 12972619, 1373300, 1419903, 14604893, 1594601, 16007074, 16679312, 16732317, 18094076, 1826351, 19437621, 19671687, 2169353, 22180088, 22658828, 23125217, 2548844, 3142689, 7631795, 7775415, 7894465, 7988742, 8065332, 8092982, 8114693, 8143767, 8453101, 8530413, 8597534, 8617996, 8797597, 8892460, 8947050, 9502786, 9687385, 9731701, 9743233, 9834073]
- FOSL1+JUN complex induces transcription of JUN [ExTRI, NTNU.Curated, TRRUST; PMID 10022869, 10037172, 10208431, 10366004, 11281649, 11736649, 12052888, 12209312, 12400010, 12903123, 12944913, 12972619, 1373300, 1419903, 14604893, 1594601, 16007074, 16679312, 16732317, 18094076, 1826351, 19437621, 19671687, 2169353, 22180088, 22658828, 23125217, 2548844, 3142689, 7631795, 7775415, 7894465, 7988742, 8065332, 8092982, 8114693, 8143767, 8453101, 8530413, 8597534, 8617996, 8797597, 8892460, 8947050, 9502786, 9687385, 9731701, 9743233, 9834073]
- FOSL1+JUNB complex induces transcription of JUN [ExTRI, NTNU.Curated, TRRUST; PMID 10022869, 10037172, 10208431, 10366004, 11281649, 11736649, 12052888, 12209312, 12400010, 12903123, 12944913, 12972619, 1373300, 1419903, 14604893, 1594601, 16007074, 16679312, 16732317, 18094076, 1826351, 19437621, 19671687, 2169353, 22180088, 22658828, 23125217, 2548844, 3142689, 7631795, 7775415, 7894465, 7988742, 8065332, 8092982, 8114693, 8143767, 8453101, 8530413, 8597534, 8617996, 8797597, 8892460, 8947050, 9502786, 9687385, 9731701, 9743233, 9834073]
- FOSL1+JUND complex induces transcription of JUN [ExTRI, NTNU.Curated, TRRUST; PMID 10022869, 10037172, 10208431, 10366004, 11281649, 11736649, 12052888, 12209312, 12400010, 12903123, 12944913, 12972619, 1373300, 1419903, 14604893, 1594601, 16007074, 16679312, 16732317, 18094076, 1826351, 19437621, 19671687, 2169353, 22180088, 22658828, 23125217, 2548844, 3142689, 7631795, 7775415, 7894465, 7988742, 8065332, 8092982, 8114693, 8143767, 8453101, 8530413, 8597534, 8617996, 8797597, 8892460, 8947050, 9502786, 9687385, 9731701, 9743233, 9834073]
- FOSL2+JUN complex induces transcription of JUN [ExTRI, NTNU.Curated, TRRUST; PMID 10022869, 10037172, 10208431, 10366004, 11281649, 11736649, 12052888, 12209312, 12400010, 12903123, 12944913, 12972619, 1373300, 1419903, 14604893, 1594601, 16007074, 16679312, 16732317, 18094076, 1826351, 19437621, 19671687, 2169353, 22180088, 22658828, 23125217, 2548844, 3142689, 7631795, 7775415, 7894465, 7988742, 8065332, 8092982, 8114693, 8143767, 8453101, 8530413, 8597534, 8617996, 8797597, 8892460, 8947050, 9502786, 9687385, 9731701, 9743233, 9834073]
- FOSL2+JUNB complex induces transcription of JUN [ExTRI, NTNU.Curated, TRRUST; PMID 10022869, 10037172, 10208431, 10366004, 11281649, 11736649, 12052888, 12209312, 12400010, 12903123, 12944913, 12972619, 1373300, 1419903, 14604893, 1594601, 16007074, 16679312, 16732317, 18094076, 1826351, 19437621, 19671687, 2169353, 22180088, 22658828, 23125217, 2548844, 3142689, 7631795, 7775415, 7894465, 7988742, 8065332, 8092982, 8114693, 8143767, 8453101, 8530413, 8597534, 8617996, 8797597, 8892460, 8947050, 9502786, 9687385, 9731701, 9743233, 9834073]
- FOSL2+JUND complex induces transcription of JUN [ExTRI, NTNU.Curated, TRRUST; PMID 10022869, 10037172, 10208431, 10366004, 11281649, 11736649, 12052888, 12209312, 12400010, 12903123, 12944913, 12972619, 1373300, 1419903, 14604893, 1594601, 16007074, 16679312, 16732317, 18094076, 1826351, 19437621, 19671687, 2169353, 22180088, 22658828, 23125217, 2548844, 3142689, 7631795, 7775415, 7894465, 7988742, 8065332, 8092982, 8114693, 8143767, 8453101, 8530413, 8597534, 8617996, 8797597, 8892460, 8947050, 9502786, 9687385, 9731701, 9743233, 9834073]
- FOS+JUN complex induces transcription of JUN [ExTRI, NTNU.Curated, TRRUST; PMID 10022869, 10037172, 10208431, 10366004, 11281649, 11736649, 12052888, 12209312, 12400010, 12903123, 12944913, 12972619, 1373300, 1419903, 14604893, 1594601, 16007074, 16679312, 16732317, 18094076, 1826351, 19437621, 19671687, 2169353, 22180088, 22658828, 23125217, 2548844, 3142689, 7631795, 7775415, 7894465, 7988742, 8065332, 8092982, 8114693, 8143767, 8453101, 8530413, 8597534, 8617996, 8797597, 8892460, 8947050, 9502786, 9687385, 9731701, 9743233, 9834073]
- FOS+JUNB complex induces transcription of JUN [ExTRI, NTNU.Curated, TRRUST; PMID 10022869, 10037172, 10208431, 10366004, 11281649, 11736649, 12052888, 12209312, 12400010, 12903123, 12944913, 12972619, 1373300, 1419903, 14604893, 1594601, 16007074, 16679312, 16732317, 18094076, 1826351, 19437621, 19671687, 2169353, 22180088, 22658828, 23125217, 2548844, 3142689, 7631795, 7775415, 7894465, 7988742, 8065332, 8092982, 8114693, 8143767, 8453101, 8530413, 8597534, 8617996, 8797597, 8892460, 8947050, 9502786, 9687385, 9731701, 9743233, 9834073]
- FOS+JUND complex induces transcription of JUN [ExTRI, NTNU.Curated, TRRUST; PMID 10022869, 10037172, 10208431, 10366004, 11281649, 11736649, 12052888, 12209312, 12400010, 12903123, 12944913, 12972619, 1373300, 1419903, 14604893, 1594601, 16007074, 16679312, 16732317, 18094076, 1826351, 19437621, 19671687, 2169353, 22180088, 22658828, 23125217, 2548844, 3142689, 7631795, 7775415, 7894465, 7988742, 8065332, 8092982, 8114693, 8143767, 8453101, 8530413, 8597534, 8617996, 8797597, 8892460, 8947050, 9502786, 9687385, 9731701, 9743233, 9834073]

Intercellular roles and location: intracellular
SIGNOR pathways: Acute Myeloid Leukemia; EGFR Signaling; GPCR_HCC; Glucocorticoid receptor Signaling; Insulin Signaling; Luminal Breast Cancer; SAPK/JNK Signaling; TNF-alpha Signaling; WNT Signaling
NetPath pathways: Advanced glycation end-products (AGE/RAGE); Alpha6 Beta4 Integrin; Androgen receptor (AR); B cell receptor (BCR); Brain-derived neurotrophic factor (BDNF); Corticotropin-releasing hormone (CRH); Epidermal growth factor receptor (EGFR); Fibroblast growth factor-1 (FGF1); Gastrin; Interleukin-1 (IL-1); Interleukin-2 (IL-2); Interleukin-5 (IL-5); Interleukin-6 (IL-6); Kit Receptor; Leptin; Notch; Oncostatin-M (OSM); Prolactin; Receptor activator of nuclear factor kappa-B ligand (RANKL); T Cell Receptor (TCR); TNF-related weak inducer of apoptosis (TWEAK); Transforming growth factor beta (TGF-beta) receptor; Tumor necrosis factor (TNF) alpha; Wnt
SignaLink pathways: Receptor tyrosine kinase; T-cell receptor; TGF; Toll-like receptor; WNT